Possible Homo sapiens genes, matched automatically to the figure's text: PDK1, PTEN, NF1, TSC2, RHEB, MDM2, BAD, TSC1, VHL, PHF20, CCND1, EIF4E
Possible Mus musculus genes, matched automatically to the figure's text: Pdk1, Pten, Nf1, ras, Tsc2, Rheb, Mtor, Mdm2, Bad, Tsc1, Vhl, Phf20, Ccnd1, Eif4e

Caption: Alterations of the AKT pathway in human cancer. Activation of tyrosine kinase receptors through growth factor stimulation or constitutive activation of the receptor through mutation/amplification leads to activation of the AKT signaling pathway. Other mechanisms observed in cancer resulting in AKT signaling include activation of proteins encoded by oncogenes (shown in green) and/or inactivation of tumor suppressors (shown in red). Germline mutations of genes encoding some of these tumor suppressors have been found to be responsible for various hereditary cancer syndromes. AKT-mediated phosphorylation of different downstream proteins converges on signaling pathways important in tumorigenesis, such as cell survival and cell cycle progression (convergence of pathways indicated with a thin, black arrow at the lower part of the figure).
Paper: Diverse mechanisms of AKT pathway activation in human malignancy. Mitchell Cheung, et al. Curr Cancer Drug Targets. ;13(3):234-244. PMC3678724, F1
Pathway figure: Alterations of the AKT pathway in human cancer
